Published model iCB925: Citric Acid Cycle
Organism: an organism that the file does not name
7 reactions and 6 genes.
The model file names no subsystems; reactions are grouped by the subsystem or pathway that their identifiers have in BiGG, VMH, KEGG or MetaCyc, so a group may be only a fragment of its pathway.

- accoa + h2o + oaa → cit + coa + h in the cytoplasm. Citrate synthase (EC 2.3.3.1, 2.3.3.16, 2.3.3.3), no gene assigned.
- cit ⇌ icit in the cytoplasm. Aconitate hydratase (EC 4.2.1.3), encoded by Cbei_0070.
- icit + nadp ⇌ akg + co2 + nadph in the cytoplasm. ICDHy, encoded by Cbei_4199.
- h + nadh + oaa → mal-L + nad in the cytoplasm. Malate dehydrogenase (EC 1.1.1.299, 1.1.1.37), encoded by Cbei_0331.
- mal-L → fum + h2o in the cytoplasm. Fumarase (EC 4.2.1.2), encoded by Cbei_0189 or Cbei_0190.
- fum + mql8 → mqn8 + succ in the cytoplasm. Fumarate reductase, encoded by Cbei_0793.
- adp + pi + succoa → atp + coa + succ in the cytoplasm. Succinyl-CoA synthetase (ADP-forming) (EC 6.2.1.5), no gene assigned.